# mokC-hokC

Organism: Escherichia coli K-12 MG1655
Source: RegulonDB 14.5
Location: 16751-16960, reverse strand
Promoter sequences: the transcription start is the capital letter

Genes in order:
1. mokC (b0018): regulatory protein MokC
2. hokC (b4412): small toxic polypeptide HokC

Transcription units:
- hokC, mokC. Weak evidence, PMID 34475859.
